OR4C12 (olfactory receptor, family 4, subfamily C, member 12)
Signalling relations curated in SPIKE. Organism: Homo sapiens.

Member of: Olfactory receptors-F4 (family)
Interacts with: TSC22D1 (Y2H) [PMID 17145710]